Organism: Escherichia coli K-12 MG1655
Source: RegulonDB 14.5
Regulator type: small RNA
Targets: 12 genes (0 activated, 12 repressed, 0 both)
Sequences: binding site in capitals, flanks in lower case

Regulated transcription units and genes:
- csgDEFG: csgD, DNA-binding transcriptional dual regulator CsgD; csgE, curli assembly component CsgE; csgF, curli assembly component CsgF; csgG, curli secretion channel
    repressor, site gcagtgcaacATCTGTCAGTACTTCTGGtgcttctatt at -69.5 from the first gene; strong evidence (inferred from direct assay; site mutation). PMID 20407422
- flhDC: flhD, DNA-binding transcriptional dual regulator FlhD; flhC, DNA-binding transcriptional dual regulator FlhC
    repressor, site ggcgacatcaCGGGGTGCGGTGAAACCGCATAAAAATAAAGTTGGTTATTCTGGGtgggaataat at -31.0 from the first gene; strong evidence (site mutation; inferred from mutant phenotype). PMID 22925049, 32133913
- ompR: ompR, DNA-binding transcriptional dual regulator OmpR
    repressor, site cgcttacaaaTTGTTGCGAACCTTTGGGagtacaaaca at -19.5 from the first gene; strong evidence (inferred from expression pattern; site mutation). PMID 18953042
- fepA: fepA, ferric enterobactin outer membrane transporter
    repressor, site ttcattccctGGCCTTGTTGGTCAATCTGGGgatttatggg at 33.0 from the first gene; strong evidence (inferred from expression pattern; site mutation). PMID 18953042, 28918899
- ydaM: dgcM, diguanylate cyclase DgcM
    repressor, site cgcacaacttCAATACCCTGGacttactcac at 22.0 from the first gene; strong evidence (site mutation). PMID 30833291
- flgM: flgM, anti-sigma factor for FliA (σ28)
    repressor, site catgagtattGATCGCACTTCGCCTCTGaagcctgtaa at 17.5 from the first gene; strong evidence (inferred from direct assay; site mutation; inferred from physical interaction). PMID 32133913
- ompT: ompT, DLP12 prophage; omptin family outer membrane protease OmpT
    repressor, site acgattgaatGGAGAACTTTTATGCGGGCGAAACTTCTGGGaatagtcctg at 4.0 from the first gene; strong evidence (site mutation). PMID 18953042
- cirA: cirA, ferric catecholate outer membrane transporter CirA
    repressor, site cgataacccaTTTTATTTTCGTAGTTACCTCATGGagatatggaa at -22.0 from the first gene; strong evidence (site mutation). PMID 18953042

Regulon: OmrA regulon
Encoded by: omrA
Also called: SraE; PsrA12; RygA; PAIR2a; T59; OmrA
